3-ureidoisobutyric acid (Homo sapiens): relations recorded in Recon X
These relations were computed from reaction records, so a cited paper may support only one of the underlying steps.

3-ureidoisobutyric acid is produced from 5,6-dihydrothymine.
3-ureidoisobutyric acid is used to produce (R)-3-aminoisobutyric acid [PMID 5773299, 11508704]; ammonium [PMID 5773299, 11508704].